A KEGG module

[Required orthologs, block by block]
1. bifunctional hemolysin/adenylate cyclase (cyaA, K22944)
2. ATP-binding cassette, subfamily B, bacterial HlyB/CyaB (hlyB, cyaB, K11004)
3. cytolysin-activating lysine-acyltransferase (cyaC, hlyC, K07389)
4. membrane fusion protein, hemolysin D (hlyD, cyaD, K11003)
5. outer membrane protein (tolC, bepC, K12340) Genes: E. coli tolC.

[Logical definition]
K22944 K11004 K07389 K11003 K12340

[Organisms with the complete set]
- 8 genomes: Bacteria 8
- Including Bordetella pertussis Tohama I, Bordetella pertussis CS, Bordetella pertussis B1917, Bordetella pertussis 137, Bordetella parapertussis Bpp5, Bordetella parapertussis 12822

The module described above: Pertussis pathogenicity signature, T1SS
KEGG module M00575
Class: Signature modules > Gene set > Pathogenicity

[Pathways]
- Pertussis (map05133)
